Pathway figure: Regulation of proliferation and survival pathways by protein kinases activation in response to UV radiation
Paper: Protein Kinases and Transcription Factors Activation in Response to UV-Radiation of Skin: Implications for Carcinogenesis. César López-Camarillo, et al. Int J Mol Sci. 2012;13(1):142-172. PMC3269678, F1

Caption: Regulation of proliferation and survival pathways by protein kinases activation in response to UV radiation. Mitogen-Activated Protein Kinases (MAPK) family and Phosphoinositide 3-Kinases (PI-3K) signaling activation as an outcome of Epidermal Growth Factor Receptor (EGFR) activation and/or increase in intracellular Reactive Oxygen Species (ROS) levels resulting from UV radiation. MAPK and PI-3K pathways can regulate each other in response to UV radiation; however extracellular signal-regulated kinase (ERK), p38K and c-Jun NH2-Terminal Kinases (JNK) activate specific transcription factors, which regulate the expression of genes participating in proliferation or cell survival. PI-3K activates AKT, which leads to induction or repression of cell survival and apoptosis. UV radiation is also able to activate protein kinases to regulate protein translation through ERK pathway activation.
